Kcnq4 (MGI:MGI:1926803)
Organism: Mus musculus
Type: Gene Ontology causal activity model

Annotated activities:
- Kcnq4 acts causally upstream of or within sensory perception of sound [PMID 16437162]
- Kcnq4 acts causally upstream of or within potassium ion transport [PMID 16437162]
- Kcnq4 acts causally upstream of or within inner ear morphogenesis [PMID 16437162]
- Kcnq4 has voltage-gated potassium channel activity [PMID 16437162]
Other statements:
- Kcnq4 (located in membrane) [PMID 16437162]